Wnt1
Organism: Mus musculus
Protein name: Proto-oncogene Wnt-1

Receptors in cell-cell communication lists:
Fzd8 (Frizzled-8): listed by Baccin 2020, Cain 2020, CellTalkDB, ConnectomeDB2025, NicheNet v1, OmniPath ligrecextra, Skelly 2018, Yuzwa 2016; inferred from the human pair; stimulation; Cytokine; secreted ligand; curators' verdict: not expressed; PMID 28289266, 28733458, 15454084, 11448771
Lrp5 (Low-density lipoprotein receptor-related protein 5): listed by Baccin 2020, Cain 2020, CellTalkDB, ConnectomeDB2025, NicheNet v1, OmniPath ligrecextra, Skelly 2018, Yuzwa 2016; inferred from the human pair; predicted; stimulation; Cytokine; secreted ligand; curators' verdict: not expressed; PMID 16973609, 11336703, 33545636, 21078818, 15578921
Fzd9 (Frizzled-9): listed by Baccin 2020, Cain 2020, CellTalkDB, NicheNet v1, OmniPath ligrecextra, Skelly 2018, Yuzwa 2016; stimulation; Cytokine; secreted ligand; curators' verdict: not expressed; PMID 9147651
Lrp6 (Low-density lipoprotein receptor-related protein 6): listed by Baccin 2020, Cain 2020, CellTalkDB, ConnectomeDB2025, NicheNet v1, Skelly 2018, Yuzwa 2016; inferred from the human pair; predicted; Cytokine; secreted ligand; curators' verdict: not expressed; PMID 15064719, 20713706, 28289266, 11029007, 33545636, 11448771
Ryk (Inactive tyrosine-protein kinase RYK): listed by Baccin 2020, Cain 2020, ConnectomeDB2025, LIANA mouse consensus, NicheNet v1, OmniPath ligrecextra, Skelly 2018; stimulation; Cytokine; secreted ligand; curators' verdict: not expressed; PMID 15454084, 16116452, 23331499
Fzd1 (Frizzled-1): listed by Cain 2020, CellTalkDB, ConnectomeDB2025, NicheNet v1, OmniPath ligrecextra, Skelly 2018; predicted; stimulation; PMID 24032637, 21752258, 22944199, 10557084, 15578921, 16936075
Fzd3 (Frizzled-3): listed by Baccin 2020, Cain 2020, ConnectomeDB2025, NicheNet v1, OmniPath ligrecextra, Skelly 2018; stimulation; Cytokine; secreted ligand; curators' verdict: not expressed; PMID 16116452, 14642436, 15578921
Fzd5 (Frizzled-5): listed by Cain 2020, CellTalkDB, ConnectomeDB2025, NicheNet v1, OmniPath ligrecextra, Skelly 2018; inferred from the human pair; predicted; stimulation; PMID 28289266, 28733458, 32196115
Fzd7 (Frizzled-7): listed by Cain 2020, CellTalkDB, ConnectomeDB2025, NicheNet v1, OmniPath ligrecextra, Skelly 2018; inferred from the human pair; predicted; stimulation; PMID 10906785, 28733458, 32196115
Fzd6 (Frizzled-6): listed by CellTalkDB, ConnectomeDB2025, NicheNet v1; inferred from the human pair; predicted; PMID 24873871
Ror2 (Tyrosine-protein kinase transmembrane receptor ROR2): listed by ConnectomeDB2025, LIANA mouse consensus, NicheNet v1; inferred from the human pair; predicted; PMID 15388793
Cd36 (Platelet glycoprotein 4): listed by LIANA mouse consensus, NicheNet v1; predicted
Fzd1+Lrp5: listed by CellChatDB v2, LIANA mouse consensus; WNT signalling; secreted signaling; KEGG: mmu04310; PMID 23209147
Fzd1+Lrp6: listed by CellChatDB v2, LIANA mouse consensus; WNT signalling; secreted signaling; KEGG: mmu04310; PMID 23209147
Fzd10 (Frizzled-10): listed by CellTalkDB, ConnectomeDB2025; inferred from the human pair; PMID 24599775
Fzd10+Lrp5: listed by CellChatDB v2, LIANA mouse consensus; WNT signalling; secreted signaling; KEGG: mmu04310; PMID 23209147
Fzd10+Lrp6: listed by CellChatDB v2, LIANA mouse consensus; WNT signalling; secreted signaling; KEGG: mmu04310; PMID 23209147
Fzd2 (Frizzled-2): listed by ConnectomeDB2025, NicheNet v1; inferred from the human pair; predicted; PMID 28733458
Fzd2+Lrp5: listed by CellChatDB v2, LIANA mouse consensus; WNT signalling; secreted signaling; KEGG: mmu04310; PMID 23209147
Fzd2+Lrp6: listed by CellChatDB v2, LIANA mouse consensus; WNT signalling; secreted signaling; KEGG: mmu04310; PMID 23209147
Fzd3+Lrp5: listed by CellChatDB v2, LIANA mouse consensus; WNT signalling; secreted signaling; KEGG: mmu04310; PMID 23209147
Fzd3+Lrp6: listed by CellChatDB v2, LIANA mouse consensus; WNT signalling; secreted signaling; KEGG: mmu04310; PMID 23209147
Fzd4 (Frizzled-4): listed by ConnectomeDB2025, NicheNet v1; inferred from the human pair; predicted; PMID 28733458
Fzd4+Lrp5: listed by CellChatDB v2, LIANA mouse consensus; WNT signalling; secreted signaling; KEGG: mmu04310; PMID 23209147
Fzd4+Lrp6: listed by CellChatDB v2, LIANA mouse consensus; WNT signalling; secreted signaling; KEGG: mmu04310; PMID 23209147
Fzd5+Lrp5: listed by CellChatDB v2, LIANA mouse consensus; WNT signalling; secreted signaling; KEGG: mmu04310; PMID 23209147
Fzd5+Lrp6: listed by CellChatDB v2, LIANA mouse consensus; WNT signalling; secreted signaling; KEGG: mmu04310; PMID 23209147
Fzd6+Lrp5: listed by CellChatDB v2, LIANA mouse consensus; WNT signalling; secreted signaling; KEGG: mmu04310; PMID 23209147
Fzd6+Lrp6: listed by CellChatDB v2, LIANA mouse consensus; WNT signalling; secreted signaling; KEGG: mmu04310; PMID 23209147
Fzd7+Lrp5: listed by CellChatDB v2, LIANA mouse consensus; WNT signalling; secreted signaling; KEGG: mmu04310; PMID 23209147
Fzd7+Lrp6: listed by CellChatDB v2, LIANA mouse consensus; WNT signalling; secreted signaling; KEGG: mmu04310; PMID 23209147
Fzd8+Lrp5: listed by CellChatDB v2, LIANA mouse consensus; WNT signalling; secreted signaling; KEGG: mmu04310; PMID 23209147
Fzd8+Lrp6: listed by CellChatDB v2, LIANA mouse consensus; WNT signalling; secreted signaling; KEGG: mmu04310; PMID 23209147
Fzd9+Lrp5: listed by CellChatDB v2, LIANA mouse consensus; WNT signalling; secreted signaling; KEGG: mmu04310; PMID 23209147
Fzd9+Lrp6: listed by CellChatDB v2, LIANA mouse consensus; WNT signalling; secreted signaling; KEGG: mmu04310; PMID 23209147
Sfrp1 (Secreted frizzled-related protein 1): listed by NicheNet v1, Yuzwa 2016; predicted
A0A0N4SUL9: listed by OmniPath ligrecextra; stimulation; PMID 11029007, 11448771, 21071413, 10557084, 29444668, 18988627, 21078818, 23331499
Frzb (Secreted frizzled-related protein 3): listed by NicheNet v1; predicted
Notch1 (Neurogenic locus notch homolog protein 1): listed by NicheNet v1; predicted
Sfrp2 (Secreted frizzled-related protein 2): listed by Yuzwa 2016